MNXR137002: transport of toluene [extraorganism-cytosol](primary active atp)

Reaction: H(+) [side 1] + ADP [side 1] + toluene [side 1] + phosphate [side 1] = ATP [side 1] + toluene [side 2] + H2O [side 1]
Mass and charge balanced. Transport between compartments.

The same reaction in each source database:
- ModelSEED rxn12443 (transport of toluene [extraorganism-cytosol](primary active atp); TRANS-RXNIM-5895; transport of toluene (primary active atp)): H2O [inside] + ATP [inside] + Toluol [outside] = ADP [inside] + Phosphate [inside] + H+ [inside] + Toluol [inside]
